1D-myo-inositol (3,4,6)-trisphosphate (cpd24646) in ModelSEED biochemistry

formula C6H9O15P3, charge -6, mass 420.0; SMILES O=P([O-])([O-])O[C@H]1[C@H](O)[C@H](O)[C@H](OP(=O)([O-])[O-])[C@@H](OP(=O)([O-])[O-])[C@@H]1O; InChIKey MMWCIQZXVOZEGG-GSRZWBRNSA-H

Synonyms: 1D-myo-inositol 3,4,6-trisphosphate; D-myo-inositol (3,4,6)-trisphosphate; I(3,4,6)P3; Ins(3,4,6)P3

MetaCyc CPD-6681; ChEBI 189099

Formed in:
- ATP + 1D-myo-inositol (3,6)-bisphosphate <=> ADP + H+ + 1D-myo-inositol (3,4,6)-trisphosphate (rxn21283)
- ATP + Inositol 3,4-bisphosphate <=> ADP + H+ + 1D-myo-inositol (3,4,6)-trisphosphate (rxn24260)
Consumed in:
- ATP + 1D-myo-inositol (3,4,6)-trisphosphate <=> ADP + H+ + Inositol 1,3,4,6-tetrakisphosphate (rxn21284)
- ATP + 1D-myo-inositol (3,4,6)-trisphosphate <=> ADP + H+ + Inositol 3,4,5,6-tetrakisphosphate (rxn24261)